gluconeogenesis (BRENDA pathway; reactions matched in BKMS-react)

1. oxaloacetate = pyruvate + CO2
   enzyme: oxaloacetate decarboxylase (EC 4.1.1.112) [Homo sapiens FAHD1; Mus musculus Fahd1; Saccharomyces cerevisiae S288C YER010C; Escherichia coli K-12 eda; Arabidopsis thaliana At3g02770, At5g16450, At5g56260; Bacillus subtilis subsp. subtilis str. 168 yisK]; phosphoenolpyruvate carboxykinase (GTP) (EC 4.1.1.32) [Homo sapiens PCK1, PCK2; Mus musculus Pck1, Pck2]; 4-hydroxy-2-oxoheptanedioate aldolase (EC 4.1.2.52); 4-Hydroxy-2-oxoglutarate aldolase (EC 4.1.3.16) [Homo sapiens HOGA1; Mus musculus Hoga1]; 4-hydroxy-4-methyl-2-oxoglutarate aldolase (EC 4.1.3.17) [Saccharomyces cerevisiae S288C YER010C; Arabidopsis thaliana At3g02770, At5g16450, At5g56260]; 4-hydroxy-2-oxovalerate aldolase (EC 4.1.3.39) [Escherichia coli K-12 mhpE]; (4S)-4-hydroxy-2-oxoglutarate aldolase (EC 4.1.3.42) [Escherichia coli K-12 eda]; 4-hydroxy-2-oxohexanoate aldolase (EC 4.1.3.43); cystathionine gamma-lyase (EC 4.4.1.1) [Homo sapiens CTH; Mus musculus Cth; Saccharomyces cerevisiae S288C CYS3; Arabidopsis thaliana DES1; Bacillus subtilis subsp. subtilis str. 168 mccB]; oxaloacetate decarboxylase (Na+ extruding) (EC 7.2.4.2); malate dehydrogenase (oxaloacetate-decarboxylating) (EC 1.1.1.38) [Homo sapiens ME2; Mus musculus Me2; Saccharomyces cerevisiae S288C MAE1; Escherichia coli K-12 maeA; Bacillus subtilis subsp. subtilis str. 168 mleA, maeA, malS]; malate dehydrogenase (oxaloacetate-decarboxylating) (NADP+) (EC 1.1.1.40) [Homo sapiens ME3, ME1; Mus musculus Me3, Me1; Escherichia coli K-12 maeB; Arabidopsis thaliana NADP-ME1, NADP-ME2, NADP-ME3, NADP-ME4; Bacillus subtilis subsp. subtilis str. 168 ytsJ]
   note: natural substrates
   ids: KEGG R00217; MetaCyc OXALODECARB-RXN; SABIO-RK 149; BRENDA BR289
2. GTP + oxaloacetate = GDP + phosphoenolpyruvate + CO2
   enzyme: phosphoenolpyruvate carboxykinase (GTP) (EC 4.1.1.32) [Homo sapiens PCK1, PCK2; Mus musculus Pck1, Pck2]; phosphoenolpyruvate carboxykinase (ATP) (EC 4.1.1.49) [Saccharomyces cerevisiae S288C PCK1; Escherichia coli K-12 pckA; Arabidopsis thaliana PCK1, PCK2; Bacillus subtilis subsp. subtilis str. 168 pckA]
   note: natural substrates
   ids: KEGG R00431; MetaCyc 4.1.1.32-RXN; SABIO-RK 106; BRENDA BR291
3. ATP + oxaloacetate = ADP + phosphoenolpyruvate + CO2
   enzyme: phosphoenolpyruvate carboxylase (EC 4.1.1.31) [Escherichia coli K-12 ppc; Arabidopsis thaliana PPC1, PPC2, PPC3, PPC4]; phosphoenolpyruvate carboxykinase (diphosphate) (EC 4.1.1.38); phosphoenolpyruvate carboxykinase (ATP) (EC 4.1.1.49) [Saccharomyces cerevisiae S288C PCK1; Escherichia coli K-12 pckA; Arabidopsis thaliana PCK1, PCK2; Bacillus subtilis subsp. subtilis str. 168 pckA]
   note: natural substrates
   ids: KEGG R00341; MetaCyc PEPCARBOXYKIN-RXN; SABIO-RK 151; BRENDA BR308
4. Orthophosphate + Oxaloacetate <=> H2O + Phosphoenolpyruvate + CO2
   enzyme: phosphoenolpyruvate carboxylase (EC 4.1.1.31) [Escherichia coli K-12 ppc; Arabidopsis thaliana PPC1, PPC2, PPC3, PPC4]
   note: natural substrates
   ids: KEGG R00345; SABIO-RK 150; BRENDA BS1399
5. (S)-malate + NAD+ = pyruvate + CO2 + NADH + H+
   enzyme: malate dehydrogenase (oxaloacetate-decarboxylating) (EC 1.1.1.38) [Homo sapiens ME2; Mus musculus Me2; Saccharomyces cerevisiae S288C MAE1; Escherichia coli K-12 maeA; Bacillus subtilis subsp. subtilis str. 168 mleA, maeA, malS]; malate dehydrogenase (decarboxylating) (EC 1.1.1.39) [Arabidopsis thaliana NAD-ME1, NAD-ME2]; malate dehydrogenase (oxaloacetate-decarboxylating) (NADP+) (EC 1.1.1.40) [Homo sapiens ME3, ME1; Mus musculus Me3, Me1; Escherichia coli K-12 maeB; Arabidopsis thaliana NADP-ME1, NADP-ME2, NADP-ME3, NADP-ME4; Bacillus subtilis subsp. subtilis str. 168 ytsJ]; 3-isopropylmalate dehydrogenase (EC 1.1.1.85) [Saccharomyces cerevisiae S288C LEU2; Escherichia coli K-12 leuB; Arabidopsis thaliana IMDH1, IMDH2, IMDH3; Bacillus subtilis subsp. subtilis str. 168 leuB]; meso-tartrate dehydrogenase (EC 1.3.1.7)
   note: natural substrates
   ids: KEGG R00214; MetaCyc 1.1.1.39-RXN,RXN-19748; SABIO-RK 141; BRENDA BR29301,BS188113
6. (S)-malate + NADP+ = pyruvate + CO2 + NADPH + H+
   enzyme: malate dehydrogenase (oxaloacetate-decarboxylating) (EC 1.1.1.38) [Homo sapiens ME2; Mus musculus Me2; Saccharomyces cerevisiae S288C MAE1; Escherichia coli K-12 maeA; Bacillus subtilis subsp. subtilis str. 168 mleA, maeA, malS]; malate dehydrogenase (decarboxylating) (EC 1.1.1.39) [Arabidopsis thaliana NAD-ME1, NAD-ME2]; malate dehydrogenase (oxaloacetate-decarboxylating) (NADP+) (EC 1.1.1.40) [Homo sapiens ME3, ME1; Mus musculus Me3, Me1; Escherichia coli K-12 maeB; Arabidopsis thaliana NADP-ME1, NADP-ME2, NADP-ME3, NADP-ME4; Bacillus subtilis subsp. subtilis str. 168 ytsJ]; isocitrate dehydrogenase (NADP+) (EC 1.1.1.42) [Homo sapiens IDH1, IDH2; Mus musculus Idh1, Idh2; Saccharomyces cerevisiae S288C IDP2, IDP3, IDP1; Escherichia coli K-12 icd; Arabidopsis thaliana CICDH, At5g14590, ICDH; Bacillus subtilis subsp. subtilis str. 168 icd]; 3-isopropylmalate dehydrogenase (EC 1.1.1.85) [Saccharomyces cerevisiae S288C LEU2; Escherichia coli K-12 leuB; Arabidopsis thaliana IMDH1, IMDH2, IMDH3; Bacillus subtilis subsp. subtilis str. 168 leuB]
   note: natural substrates
   ids: KEGG R00216; MetaCyc MALIC-NADP-RXN; SABIO-RK 142; BRENDA BR29303,BS355850
7. ATP + pyruvate + H2O = AMP + phosphoenolpyruvate + phosphate
   enzyme: pyruvate kinase (EC 2.7.1.40) [Homo sapiens PKM, PKLR; Mus musculus Pkm, Pklr; Saccharomyces cerevisiae S288C CDC19, PYK2; Escherichia coli K-12 pykF, pykA; Arabidopsis thaliana At4g26390, PKP1, PKP2, PKP3, PKP4; Bacillus subtilis subsp. subtilis str. 168 pyk]; pyruvate, water dikinase (EC 2.7.9.2) [Escherichia coli K-12 ppsA]
   note: multi-step reaction; natural substrates, multi-step reaction
   ids: KEGG R00199; MetaCyc PEPSYNTH-RXN; SABIO-RK 148; BRENDA BR48097
Gene names in square brackets are Swiss-Prot proteins with that EC number.